Peptidoglycan biosynthesis in Brucella suis biovar 1 (strain 1330)

Class: Cell wall biogenesis

Member: D-alanine--D-alanine ligase A, gene ddlA (BR1271), UniProt Q8G044, EC 6.3.2.4
  2 D-alanine + ATP = D-alanyl-D-alanine + ADP + phosphate + H(+) [RHEA:11224]
  Cofactors: Mg(2+), Mn(2+)
  Location: Cytoplasm
  Function: Cell wall formation.
  Evidence for the pathway: by sequence model
Member: D-alanine--D-alanine ligase B, gene ddlB (BR1428), UniProt Q8FZP5, EC 6.3.2.4
  2 D-alanine + ATP = D-alanyl-D-alanine + ADP + phosphate + H(+) [RHEA:11224]
  Cofactors: Mg(2+), Mn(2+)
  Location: Cytoplasm
  Evidence for the pathway: by sequence model
Member: Phospho-N-acetylmuramoyl-pentapeptide-transferase, gene mraY (BR1434), UniProt P64256, EC 2.7.8.13
  UDP-N-acetyl-alpha-D-muramoyl-L-alanyl-gamma-D-glutamyl-meso-2,6-diaminopimeloyl-D-alanyl-D-alanine + di-trans,octa-cis-undecaprenyl phosphate = di-trans,octa-cis-undecaprenyl diphospho-N-acetyl-alpha-D-muramoyl-L-alanyl-D-glutamyl-meso-2,6-diaminopimeloyl-D-alanyl-D-alanine + UMP [RHEA:28386]
  Cofactors: Mg(2+)
  Location: Cell inner membrane; Multi-pass membrane protein
  Function: Catalyzes the initial step of the lipid cycle reactions in the biosynthesis of the cell wall peptidoglycan: transfers peptidoglycan precursor phospho-MurNAc-pentapeptide from UDP-MurNAc-pentapeptide onto the lipid carrier undecaprenyl phosphate, yielding undecaprenyl-pyrophosphoryl-MurNAc-pentapeptide, known as lipid I.
  Evidence for the pathway: by sequence model
Member: Biosynthetic peptidoglycan transglycosylase, gene mtgA (BR1776), UniProt Q8FYT4, EC 2.4.99.28
  [GlcNAc-(1->4)-Mur2Ac(oyl-L-Ala-gamma-D-Glu-L-Lys-D-Ala-D-Ala)](n)-di-trans,octa-cis-undecaprenyl diphosphate + beta-D-GlcNAc-(1->4)-Mur2Ac(oyl-L-Ala-gamma-D-Glu-L-Lys-D-Ala-D-Ala)-di-trans,octa-cis-undecaprenyl diphosphate = [GlcNAc-(1->4)-Mur2Ac(oyl-L-Ala-gamma-D-Glu-L-Lys-D-Ala-D-Ala)](n+1)-di-trans,octa-cis-undecaprenyl diphosphate + di-trans,octa-cis-undecaprenyl diphosphate + H(+) [RHEA:23708]
  Location: Cell inner membrane; Single-pass membrane protein
  Function: Peptidoglycan polymerase that catalyzes glycan chain elongation from lipid-linked precursors.
  Evidence for the pathway: by sequence model
Member: UDP-N-acetylglucosamine 1-carboxyvinyltransferase, gene murA (BR0254), UniProt P65453, EC 2.5.1.7
  phosphoenolpyruvate + UDP-N-acetyl-alpha-D-glucosamine = UDP-N-acetyl-3-O-(1-carboxyvinyl)-alpha-D-glucosamine + phosphate [RHEA:18681]
  Location: Cytoplasm
  Function: Cell wall formation. Adds enolpyruvyl to UDP-N-acetylglucosamine.
  Evidence for the pathway: by sequence model
Member: UDP-N-acetylenolpyruvoylglucosamine reductase, gene murB (BR1429), UniProt Q8FZP4, EC 1.3.1.98
  UDP-N-acetyl-alpha-D-muramate + NADP(+) = UDP-N-acetyl-3-O-(1-carboxyvinyl)-alpha-D-glucosamine + NADPH + H(+) [RHEA:12248]
  Cofactors: FAD
  Location: Cytoplasm
  Evidence for the pathway: by sequence model
Member: UDP-N-acetylmuramate--L-alanine ligase, gene murC (BR1430), UniProt P65469, EC 6.3.2.8
  UDP-N-acetyl-alpha-D-muramate + L-alanine + ATP = UDP-N-acetyl-alpha-D-muramoyl-L-alanine + ADP + phosphate + H(+) [RHEA:23372]
  Location: Cytoplasm
  Function: Cell wall formation.
  Evidence for the pathway: by sequence model
Member: UDP-N-acetylmuramoylalanine--D-glutamate ligase, gene murD (BR1433), UniProt Q8FZP2, EC 6.3.2.9
  UDP-N-acetyl-alpha-D-muramoyl-L-alanine + D-glutamate + ATP = UDP-N-acetyl-alpha-D-muramoyl-L-alanyl-D-glutamate + ADP + phosphate + H(+) [RHEA:16429]
  Location: Cytoplasm
  Function: Cell wall formation. Catalyzes the addition of glutamate to the nucleotide precursor UDP-N-acetylmuramoyl-L-alanine (UMA).
  Evidence for the pathway: by sequence model
Member: UDP-N-acetylmuramoyl-L-alanyl-D-glutamate--2,6-diaminopimelate ligase, gene murE (BR1436), UniProt Q8FZP0, EC 6.3.2.13
  UDP-N-acetyl-alpha-D-muramoyl-L-alanyl-D-glutamate + meso-2,6-diaminopimelate + ATP = UDP-N-acetyl-alpha-D-muramoyl-L-alanyl-gamma-D-glutamyl-meso-2,6-diaminopimelate + ADP + phosphate + H(+) [RHEA:23676]
  Cofactors: Mg(2+)
  Location: Cytoplasm
  Evidence for the pathway: by sequence model
Member: UDP-N-acetylglucosamine--N-acetylmuramyl-(pentapeptide) pyrophosphoryl-undecaprenol N-acetylglucosamine transferase, gene murG (BR1431), UniProt Q8CY39, EC 2.4.1.227
  di-trans,octa-cis-undecaprenyl diphospho-N-acetyl-alpha-D-muramoyl-L-alanyl-D-glutamyl-meso-2,6-diaminopimeloyl-D-alanyl-D-alanine + UDP-N-acetyl-alpha-D-glucosamine = di-trans,octa-cis-undecaprenyl diphospho-[N-acetyl-alpha-D-glucosaminyl-(1->4)]-N-acetyl-alpha-D-muramoyl-L-alanyl-D-glutamyl-meso-2,6-diaminopimeloyl-D-alanyl-D-alanine + UDP + H(+) [RHEA:31227]
  Location: Cell inner membrane; Peripheral membrane protein; Cytoplasmic side
  Evidence for the pathway: by sequence model
Member: Glutamate racemase, gene murI (BR1195), UniProt P63632, EC 5.1.1.3
  L-glutamate = D-glutamate [RHEA:12813]
  Evidence for the pathway: by sequence model
